Candidate Homo sapiens genes, from OCR of the figure and alias matching: FOXO1, PCK1, ACLY, GCK, PDK1, TSC2, TSC1, PDE3B, ABHD15

Caption: The insulin signaling pathway including proximal and distal segments
Paper: Trends in insulin resistance: insights into mechanisms and therapeutic strategy. Mengwei Li, et al. Signal Transduct Target Ther. 2022;7:216. PMC9259665, F2
Pathway figure: Trends in insulin resistance: insights into mechanisms and therapeutic strategy
